EIF2A: pathway-derived functional interactions
Reactome functional interaction network. Organism: Homo sapiens.

EIF2A acts on [activation] STAT1.
EIF2A is acted on by [activation] EIF2AK2, TGFBR1, TGFBR2.
EIF2A is functionally linked, without direction, to [same complex, shared input] YWHAE.
EIF2A is functionally linked, without direction, to [same reaction] PTPN2.